SynGO synapse annotation of Fmnl2
GO-CAM causal activity model. Organism: Rattus norvegicus.
Rationale: Figure 2b: overexpression of mEOS2-FMNL2 in dissociated hippocampal neurons followed by super-resolution imaging showed localization to dendritic spine heads. "Live super-resolution intensity images showed that mEOS2-VASP and FMNL2-mEOS2 accumulated at the tips of the finger-like extensions in spines (Fig2B and C). Time-lapse recordings demonstrated that those extensions corresponded to protrusions, lost after CD treatment, and moving forward with velocities close to the ones measured for lamellipodia and filopodia (~60 nm s-1; 22 protrusions) (Svitkina et al, 2003; Giannone et al, 2004) (Supplementary Fig S2). We used direct stochastic optical reconstruction microscopy (dSTORM) (Van de Linde et al, 2011) and demonstrated that endogenous VASP and FMNL2 were also enriched at the tips of finger-like protrusions in spines (Supplementary Fig S1B and C). Thus, spine motility is supported by multiple finger-like protrusions driven by the polarized elongation of F-actin barbed ends.". Experimental description: "mEOS2-Abi1, mEOS2-Nap1, mEOS2-ArpC5A, mEOS2-CAAX, mEOS2-IRSp53, mEOS2-Rac1, mEOS2-Rac1-Q61L, mEOS2-Rac1-T17N and mEOS2-VASP were generated by PCR of the coding DNA sequence of the corresponding protein and inserted in the pcDNAm-FRT-PC-mESO2 blue at the FseI/AscI site. GFP-ArpC5A and GFP-Abi1 were generated by PCR of the coding DNA sequence of the corresponding protein and inserted in the pcDNAm-FRT-PC-GFP blue at the FseI/AscI site. The human FMNL2-mEOS2 construct was generated by replacing the GFP of the FMNL2-GFP (pEGFP-N1) (Block et al, 2012) by mEOS2 at the AgeI/NotI sites, and mEOS2 fragment was obtained by PCR on PrSet-A mEOS2 (Addgene)."

Annotated activities:
1. activity of Fmnl2 [cell-based assay, over expression analysis, super-resolution microscopy: PMID 25293574]
   occurs in: postsynapse (part of glutamatergic synapse (part of hippocampal formation)) [PMID 25293574]

Gene products: Fmnl2